MNXR148043: phosphoramidate:hexose 1-phosphotransferase

Reaction: phosphoramidate (MNXM1851) + 3 H(+) (MNXM1) + hexopyranose (MNXM727742) = NH4(+) (MNXM729302) + alpha-D-Hexose 1-phosphate (MNXM733628)
Mass and charge balanced.
Compounds:
- phosphoramidate (MNXM1851; chebi:29920), H2NO3P, charge -2, SMILES [H]N([H])P(=O)([O-])[O-]
- H(+) (MNXM1; mnx:PROTON), H, charge 1, SMILES [H+]
- hexopyranose (MNXM727742; chebi:167473), C6H12O6, charge 0, SMILES OCC1OC(O)C(O)C(O)C1O
- NH4(+) (MNXM729302; chebi:28938), H4N, charge 1, SMILES [H][N+]([H])([H])[H]
- alpha-D-Hexose 1-phosphate (MNXM733628; keggC:C01171), C6H13O9P, charge 0, SMILES O=P(O)(O)O[C@H]1OC(CO)C(O)C(O)C1O
EC numbers: 2.7.1.62 (phosphoramidate--hexose phosphotransferase)

The same reaction in each source database:
- KEGG R03148 (phosphoramidate:hexose 1-phosphotransferase): Phosphoramidate + D-Hexose <=> Ammonia + alpha-D-Hexose 1-phosphate
- MetaCyc 2.7.1.62-RXN: phosphoramidate + a D-hexose = an alpha-hexose 1-phosphate + ammonium
- ModelSEED rxn14306 (phosphoramidate:hexose 1-phosphotransferase): H+ + D-Hexose + Phosphoramidate = NH3 + alpha-D-Hexose 1-phosphate
- ModelSEED rxn40725: H+ + Phosphoramidate + D-Hexoses = NH3 + Alpha-Hexose-1-Phosphates
